MNXR158288: HMR 0273

Reaction: H(+) [side 1] + 7Z-octadecenoic acid [side 2] + ADP [side 1] + phosphate [side 1] = 7Z-octadecenoic acid [side 1] + ATP [side 1] + H2O [side 1]
Mass and charge balanced. Transport between compartments.

The same reaction in each source database:
- BiGG HMR_0273 (HMR 0273): ADP C10H12N5O10P2 [cytosol] + H+ [cytosol] + Phosphate [cytosol] + 7Z-Octadecenoic Acid [extracellular] = ATP C10H12N5O13P3 [cytosol] + H2O H2O [cytosol] + 7Z-Octadecenoic Acid [cytosol]
- VMH HMR_0273: Water [cytosol] + ATP [cytosol] + 7Z-octadecenoic acid [cytosol] => h [cytosol] + ADP [cytosol] + hydrogenphosphate [cytosol] + 7Z-octadecenoic acid [extracellular]
